EC 1.5.99.3: L-pipecolate dehydrogenase (BRENDA)
Reaction: L-pipecolate + acceptor = (S)-2,3,4,5-tetrahydropyridine-2-carboxylate + reduced acceptor
Class: Oxidoreductases > Acting on the CH-NH group of donors > With unknown physiological acceptors
KEGG pathways: Lysine degradation

Protein:
- P2 ATCC 25571; Pseudomonas putida [Baginsky 1967]

Substrates and products:
- L-pipecolate + acceptor -> 2,3,4,5-tetrahydropyridine-2-carboxylate + reduced acceptor (acceptors: 2,6-dichlorophenolindophenol, redox dyes; product: product reacts with H2O to form 2-aminoadipate 6-semialdehyde, i.e. 2-amino-6-oxohexanoate); Pseudomonas putida [Baginsky 1967]

Cofactors:
- cytochrome b; Pseudomonas putida [Baginsky 1967]
- FAD; Pseudomonas putida [Baginsky 1967]

Activators (+):
- 1,10-phenanthroline; Pseudomonas putida [Baginsky 1967]
- EDTA; Pseudomonas putida [Baginsky 1967]
- KCN; Pseudomonas putida [Baginsky 1967]

Inhibitors (-):
- Cu2+ (0.03 mM, 65% inhibition, 0.1 mM, 90% inhibition, 1 mM, 100% inhibition); Pseudomonas putida [Baginsky 1967]
- Fe2+; Pseudomonas putida [Baginsky 1967]
- iodoacetamide; Pseudomonas putida [Baginsky 1967]
- p-chloromercuribenzoate; Pseudomonas putida [Baginsky 1967]

KM:
- 17 mM for L-pipecolate; Pseudomonas putida [Baginsky 1967]

Localisation:
- membrane; Pseudomonas putida [Baginsky 1967]

pH optimum:
- 7.4 (pipecolate + 2,6-dichlorophenolindophenol); Pseudomonas putida [Baginsky 1967]

Purification:
- partially; Pseudomonas putida [Baginsky 1967]

References:
[Baginsky 1967] Baginsky, M.L.; Rodwell, V.W. Metabolism of pipecolic acid in a Pseudomonas species. V. Pipecolate oxidase and dehydrogenase (1967), J. Bacteriol., 94, 1034-1039.